Pathway figure: Schematic representation shows the model of DNAJA3 involvement in FMDV replication
Paper: Cellular DNAJA3, a Novel VP1-Interacting Protein, Inhibits Foot-and-Mouth Disease Virus Replication by Inducing Lysosomal Degradation of VP1 and Attenuating Its Antagonistic Role in the Beta Interferon Signaling Pathway. Wei Zhang, et al. J Virol. 2019 Jul 1;93(13):e00588-19. PMC6580959, F8
Automatic matches of the figure's words to Homo sapiens gene names (unchecked): MAP1LC3A, DNAJA3, IFNB1

Caption: Schematic representation shows the model of DNAJA3 involvement in FMDV replication. DNAJA3 interacts with FMDV VP1 to induce lysosomal degradation of VP1 and restores the VP1-induced inhibitory effect on the IFN-β signaling pathway.
